DMP1
Organism: Homo sapiens
Protein name: Dentin matrix acidic phosphoprotein 1

Receptors in cell-cell communication lists:
ITGB3 (Integrin beta-3): listed by CellTalkDB, ConnectomeDB2025, LRdb, NicheNet v2, OmniPath ligrecextra; PMID 32196115, 21642437
ITGAV+ITGB3: listed by CellChatDB (via LIANA), CellChatDB v2, LIANA consensus, OmniPath ligrecextra; DMP1 signalling; ecm-receptor; KEGG: hsa04512
ITGAV (Integrin alpha-V): listed by ConnectomeDB2025, NicheNet v2; PMID 21642437
PHEX (Phosphate-regulating neutral endopeptidase PHEX): listed by CellTalkDB, LIANA consensus; PMID 22339660
CD44 (CD44 antigen): listed by ConnectomeDB2025; PMID 11825898